Magnesium L-ascorbic acid-2-phosphate
KEGG compound C18340
Also called: VC-PMG; AP

Properties
- Formula: C6H7O9P. Mg
- Exact mass: 277.9678
- Mol weight: 278.3931

Cross-references
- CAS: 84309-23-9
- PubChem: 124489014
- ChEBI: 81686
